Pathway figure: Signal transduction by BG
Paper: Bacterial ghosts as adjuvants: mechanisms and potential. Irshad A. Hajam, et al. Vet Res. 2017;48:37. PMC5482964, F3
Possible Homo sapiens genes, matched automatically to the figure's text: TLR2, TLR4, IRAK4, TRAF6, APCS, TBK1, IRF3, TRAF3, TIRAP

Caption: Signal transduction by BG. BG activate immune and non-immune cells through TLR2 and TLR4 pathways, culminating in the production of a variety of proinflammatory cytokines, chemokines, and host defence genes via MyD88 and MyD88 independent signaling pathways. Signaling through TLR2 or TLR4 is the MyD88 dependent adapter molecule that passes the signal to MAPK and IkB cascades. These signaling cascades result in the production of NF-kB and AP-1 transcription factors which subsequently induce a variety of genes involved in innate and adaptive immunity. Signaling through TLR4 is also MyD88 independent and occurs via IRF3 pathway, which results in the production of NO and anti-viral cytokines including interferon-α and interferon-β.
